Reaction: D-phenylalanine (MNXM1093965) [side 1] = D-phenylalanine (MNXM1093965) [side 2]
Mass and charge balanced. Transport between compartments.
Compounds:
- D-phenylalanine (MNXM1093965; biggM:phe__D)

The same reaction in each source database:
- BiGG: D-phenylalanine [periplasm] = D-phenylalanine [extracellular]
- BiGG: D-phenylalanine [model boundary] = D-phenylalanine [extracellular]

Names: D phenylalanine transport via diffusion extracellular to periplasm; D Phenylalanine exchange

Source identifiers: BiGG DPHEtex, BiGG EX_phe__D_e
MetaNetX MNXR156008
